Pathway: L-tryptophan biosynthesis
Organism: Synechococcus sp. (strain JA-3-3Ab) (Cyanobacteria bacterium Yellowstone A-Prime)

Class: Amino-acid biosynthesis

Sub-pathway: L-tryptophan from chorismate
Step 2 of 5: Anthranilate phosphoribosyltransferase, gene trpD (CYA_0630), UniProt Q2JWL5, EC 2.4.2.18
  N-(5-phospho-beta-D-ribosyl)anthranilate + diphosphate = 5-phospho-alpha-D-ribose 1-diphosphate + anthranilate [RHEA:11768]
  Cofactors: Mg(2+)
  Evidence for the pathway: by sequence model
Step 3 of 5: N-(5'-phosphoribosyl)anthranilate isomerase, gene trpF (CYA_0771), UniProt Q2JW90, EC 5.3.1.24
  N-(5-phospho-beta-D-ribosyl)anthranilate = 1-(2-carboxyphenylamino)-1-deoxy-D-ribulose 5-phosphate [RHEA:21540]
  Evidence for the pathway: by sequence model
